Dnai1 (MGI:MGI:1916172)
GO-CAM causal activity model. Organism: Mus musculus.

Annotated activities:
- Dnai1 acts causally upstream of or within heart development [mutant phenotype: PMID 25807483]
- Dnai1 acts causally upstream of or within determination of left/right symmetry [mutant phenotype: PMID 25807483]
- Dnai1 acts causally upstream of or within epithelial cilium movement involved in extracellular fluid movement (occurs in trachea epithelium) [mutant phenotype: PMID 20498047]
- Dnai1 has protein binding; input Dnai2 [physical interaction: PMID 29916806]
- Dnai1 has protein binding; input Dnah5 [physical interaction: PMID 29916806]
Other statements:
- Dnai1 (located in 9+2 motile cilium (part of lateral ventricle; part of ependymal cell)) [direct assay: PMID 23525783]
- Dnai1 (located in 9+2 motile cilium (part of trachea epithelium; part of multiciliated epithelial cell)) [direct assay: PMID 23525783]